Regulated entity: VKORC1L1
Type: protein
Organism: Homo sapiens
Identifier: Q8N0U8
Protein name: Vitamin K epoxide reductase complex subunit 1-like protein 1

Curated causal relations that act on it:
1. vitamin K epoxide (small molecule) up-regulates the activity of VKORC1L1 by chemical activation.
  Evidence (PMID 31226734; Homo sapiens): The epoxide form of vitamin K is reduced by epoxide reductase (vitamin K epoxide reductase complex 1; VKORC1 or vitamin K epoxide reductase complex 1-like 1; VKORC1L1) to a reduced form and then to the reduced hydroquinone form
  Evidence (PMID 31226734; Homo sapiens): This series of oxidation-reduction reactions begins with conversion of vitamin K from a stable oxidized form (quinone form) to a hydroquinone form by vitamin K epoxide reductase (VKOR)